Gelsolin (gene GSN, UniProt Q3SX14, BMDBP02712)

Organism: Bos taurus
Type: enzyme
General function: Involved in actin binding
Specific function: Calcium-regulated, actin-modulating protein that binds to the plus (or barbed) ends of actin monomers or filaments, preventing monomer exchange (end-blocking or capping). It can promote the assembly of monomers into filaments (nucleation) as well as sever filaments already formed. Plays a role in ciliogenesis (By similarity).

Associated metabolites
Calcium